Enzyme: Transferred to 1.13.11.79
EC 1.14.99.40
Class: Oxidoreductases > Acting on paired donors, with incorporation or reduction of molecular oxygen > Miscellaneous

Comment:
- Transferred entry: 5,6-dimethylbenzimidazole synthase. Now EC 1.13.11.79, 5,6-dimethylbenzimidazole synthase

History:
- EC 1.14.99.40 created 2010, deleted 2014
